MNXR179841: R_R06174_c

Reaction: UDP (MNXM1102128) + (GlcNAc)1(MurNAc)1(D-Ala-D-Ala-A2pm-gamma-D-Glu-Ala)1(PP-Und)1 (MNXM174075) = UDP-N-acetyl-alpha-D-glucosamine (MNXM1104529) + (MurNAc)1(D-Ala-D-Ala-A2pm-gamma-D-Glu-Ala)1(PP-Und)1 (MNXM174104)
Not balanced or not checked.
Compounds:
- UDP (MNXM1102128; chebi:58223), C9H11N2O12P2, charge -3, SMILES O=C1C=CN([C@@H]2O[C@H](COP(=O)([O-])OP(=O)([O-])[O-])[C@@H](O)[C@H]2O)C(=O)N1
- (GlcNAc)1(MurNAc)1(D-Ala-D-Ala-A2pm-gamma-D-Glu-Ala)1(PP-Und)1 (MNXM174075; seedM:cpd21684)
- UDP-N-acetyl-alpha-D-glucosamine (MNXM1104529; chebi:57705), C17H25N3O17P2, charge -2, SMILES CC(=O)N[C@H]1[C@@H](OP(=O)([O-])OP(=O)([O-])OC[C@H]2O[C@@H](N3C=CC(=O)NC3=O)[C@H](O)[C@@H]2O)O[C@H](CO)[C@@H](O)[C@@H]1O
- (MurNAc)1(D-Ala-D-Ala-A2pm-gamma-D-Glu-Ala)1(PP-Und)1 (MNXM174104; seedM:cpd21685)

The same reaction in each source database:
- ModelSEED rxn31498 (R_R06174_c): UDP-N-acetylglucosamine + (MurNAc)1(D-Ala-D-Ala-A2pm-gamma-D-Glu-Ala)1(PP-Und)1 = UDP + (GlcNAc)1(MurNAc)1(D-Ala-D-Ala-A2pm-gamma-D-Glu-Ala)1(PP-Und)1
